Pathway figure: Location and signaling pathways of pattern recognition receptors
Paper: How the Innate Immune System Senses Trouble and Causes Trouble. Takashi Hato, et al. Clin J Am Soc Nephrol. 2015 Aug 7;10(8):1459-1469. PMC4527020, F1
Automatic matches of the figure's words to Homo sapiens gene names (unchecked): TLR5, TLR4, MAL, MYD88, CD14, TLR3, TLR8, TLR7, TLR9, IRF3, IRF7

Caption: Location and signaling pathways of pattern recognition receptors. Toll-like receptors (TLRs) are membrane-bound glycoproteins and consist of a functional homomer (e.g., TLR4) or heteromer (e.g., Toll/IL-1 receptor [TLR] 1:TLR2). TLRs have characteristic ligand-binding motifs (leucine-rich repeats and cysteine-rich repeats) and cytoplasmic signaling domains (TIR homology domains). Note the differential localization of TLRs. Upon activation of TLRs, the TIR domain engages the adaptor molecule MyD88, with the exception of TLR3, which exclusively signals through TRIF. The TIR domain of TLR4 can engage both MyD88 and TRIF pathways. The coreceptor CD14 facilitates internalization of TLR4 and subsequently activates TRIF signaling pathway. The best-characterized cytosolic receptor is the NLRP3 inflammasome complex. The mature inflammasome activates caspase-1, which in turn generates IL-1β and IL-18. These cytokines induce various proinflammatory pathways, including programmed inflammatory cell death (pyroptosis). CpG DNA, unmethylated cytosine-phosphate-guanine DNA; DAMPs, damage-associated molecular patterns; dsRNA, double-stranded RNA; IRF, IFN regulatory factor; MAL, MyD88-adapter–like; MyD88, myeloid differentiation primary response gene 88; NLRP3, NOD-like receptor family, pyrin-domain-containing 3; ssRNA, single-stranded RNA; TRAM, Toll-like receptor 4 adapter protein; TRIF, TIR domain–containing adapter-inducing INF-β.
